(2R,3S)-3-isopropylmalate = 2-isopropylmaleate + H2O
Rhea reaction RHEA:10676

Left side:
- (2R,3S)-3-isopropylmalate [(2R,3S)-3-isopropylmalate(2−)]: CHEBI:35121; formula C7H10O5, charge -2; SMILES CC(C)[C@H](C(=O)[O-])[C@@H](O)C(=O)[O-]
Right side:
- 2-isopropylmaleate [2-isopropylmaleate(2−)]: CHEBI:58085; formula C7H8O4, charge -2; SMILES CC(C)/C(=C/C(=O)[O-])C(=O)[O-]
- H2O [water]: CHEBI:15377; formula H2O, charge 0; SMILES O
Reaction SMILES (left to right): CC(C)[C@H](C(=O)[O-])[C@@H](O)C(=O)[O-]>>CC(C)/C(=C/C(=O)[O-])C(=O)[O-].[H]O[H]
Status: approved, chemically balanced.
Cross-references: EcoCyc RXN-8991; MetaCyc RXN-8991; KEGG R04001; EcoCyc RXN-13163; MetaCyc RXN-13163
Comment: RHEA:10676 part of RHEA:32287

Literature: PMID:4270046, PMID:17102132, PMID:14087357, PMID:14269331
